Organism: Homo sapiens
Source: UniProt tissue, tissue

Members (10):
COPA, EVI5, FSTL3, GPR68, PAQR7, PSEN1, RAD51B, RP9, TTLL1, ULBP1

Category: A wide range of tissues